# Midazolam
KEGG compound C07524

Properties
- Formula: C18H13ClFN3
- Exact mass: 325.0782
- Mol weight: 325.76

Comment
- Same as: D00550

Cross-references
- CAS: 59467-70-8
- PubChem: 9727
- ChEBI: 6931
- PDB-CCD: 08J[PDBj]
- J-GLOBAL: J31.859K
